OR10H1 (olfactory receptor, family 10, subfamily H, member 1)
Signalling relations curated in SPIKE. Organism: Homo sapiens.

Member of: Olfactory receptors-F10 (family)